probable cytochrome b (PA4430)

Organism: Pseudomonas aeruginosa PAO1
Location: Cytoplasmic Membrane
General function: respiratory electron transport chain
Specific function: oxidoreductase activity, electron carrier activity